Regulon: ArsR regulon
Species: Mycobacterium flavescens PYR-GCK
Database: RegPrecise 3
Biological process: Arsenic resistance
Effector: Arsenite; Arsenate
Regulator family: ArsR
Regulator locus tag: Mflv_1658
Regulog: ArsR - Mycobacteriaceae
Regulator type: Transcription factor
Regulation mode: repressor
Size: 5 genes in 3 operons
Method: comparative genomics reconstruction; positions are relative to the first gene's start codon

Regulated operons:
Operon PF00903
  Site: CATTGACATATGTCGAAA at -79 (score 5.9)
  PF00903 (Mflv_1653): Glyoxalase/Bleomycin resistance protein/Dioxygenase superfamily
Operon PF00903-arsB-arsC
  Site: TATTGACATATATCGAAA at -82 (score 6)
  PF00903 (Mflv_3470): Glyoxalase/Bleomycin resistance protein/Dioxygenase superfamily
  arsB (Mflv_3469): Arsenite efflux membrane protein
  arsC (Mflv_3468): Arsenate reductase (EC 1.20.4.1)
Operon arsR
  Site: TTTCGATATATGTCAATA at 10 (score 5.6)
  arsR (Mflv_3471): Arsenic resistance transcriptional regulator ArsR, ArsR family
